GPR32: pathway-derived functional interactions
Reactome functional interaction network. Organism: Homo sapiens.

- GPR32 is acted on by [catalysis, same complex, shared input] GNAS, GNB1, GNG2.
- GPR32 is acted on by [catalysis, shared input] ADORA2B.